TAF9 (Homo sapiens): relations recorded in Comparative Toxicogenomics Database

TAF9 is affected by 17beta-estradiol [PMID 16514628, 18556351]; FR900359 [PMID 37730182]; Resveratrol [PMID 23557933]; Zinc deficiency [PMID 18593933]; afimoxifene [PMID 16514628]; aflatoxin B1 [PMID 27153756]; antimycin A [PMID 33512557]; bisphenol A [PMID 30903817]; caffeine [PMID 35688186]; cobalt dichloride [PMID 19376846]; deguelin [PMID 33512557]; dicrotophos [PMID 28302478]; doxorubicin [PMID 29803840]; fulvestrant [PMID 12154049, 16514628]; methylmercury chloride [PMID 28001369]; picoxystrobin [PMID 33512557]; quercetin [PMID 15309432]; raloxifene hydrochloride [PMID 12154049, 16514628]; rotenone [PMID 33512557]; sodium arsenite [PMID 17879257]; thifluzamide [PMID 33512557]; thimerosal [PMID 27188386]; valproic acid [PMID 25979313, 29154799].